Category: Elliptocytosis
Organism: Homo sapiens
Source: UniProt keyword, keyword

Members (8):
- ACSL4, AMMECR1, ANK1, EPB41, KCNE5, SLC4A1, SPTA1, SPTB